TCA cycle (PW122533)

Organism: Homo sapiens
Category: Metabolic

Proteins
5'-nucleotidase (NT5E, P21589)

Compounds and other labels in the diagram
Pyruvate